Signaling by FGFR3

Organism: Homo sapiens
Source: Reactome R-HSA-5654741; GO: fibroblast growth factor receptor signaling pathway (GO:0008543)

The 22 members of the fibroblast growth factor (FGF) family of growth factors mediate their cellular responses by binding to and activating the different isoforms encoded by the four receptor tyrosine kinases (RTKs) designated FGFR1, FGFR2, FGFR3 and FGFR4. These receptors are key regulators of several developmental processes in which cell fate and differentiation to various tissue lineages are determined. Unlike other growth factors, FGFs act in concert with heparin or heparan sulfate proteoglycan (HSPG) to activate FGFRs and to induce the pleiotropic responses that lead to the variety of cellular responses induced by this large family of growth factors. An alternative, FGF-independent, source of FGFR activation originates from the interaction with cell adhesion molecules, typically in the context of interactions on neural cell membranes and is crucial for neuronal survival and development.
Upon ligand binding, receptor dimers are formed and their intrinsic tyrosine kinase is activated causing phosphorylation of multiple tyrosine residues on the receptors. These then serve as docking sites for the recruitment of SH2 (src homology-2) or PTB (phosphotyrosine binding) domains of adaptors, docking proteins or signaling enzymes. Signaling complexes are assembled and recruited to the active receptors resulting in a cascade of phosphorylation events.
This leads to stimulation of intracellular signaling pathways that control cell proliferation, cell differentiation, cell migration, cell survival and cell shape, depending on the cell type or stage of maturation.
Evidence (PubMed): 15863030, 7917292, 19247306, 20602996, 12080084, 15863038, 16597617, 15567848

Part of: Signaling by FGFR
Child pathways:
- Downstream signaling of activated FGFR3
- Negative regulation of FGFR3 signaling
- FGFR3 ligand binding and activation

Members (sub-pathways included) (40): BRAF, CBL, FGF1, FGF16, FGF17, FGF18, FGF2, FGF20, FGF23, FGF4, FGF5, FGF8, FGF9, FGFR3, FRS2, FRS3, GAB1, GALNT3, GRB2, HRAS, KRAS, MAPK1, MAPK3, MKNK1, NRAS, PIK3CA, PIK3R1, PLCG1, PPP2CA, PPP2CB, PPP2R1A, PTPN11, RPS27A, SHC1, SOS1, SPRY2, SRC, UBA52, UBB, UBC